Relations of Homo sapiens ZNF587 in Comparative Toxicogenomics Database, through Pathway Commons
Gene-to-gene relations here were derived automatically, often by joining two papers through a shared chemical. They need not mean that one gene acts on the other.

ZNF587 has its expression controlled by INS [PMID 28628672].
ZNF587 is affected by 3-isobutyl-1-methyl-7H-xanthine [PMID 28628672]; 3-methylcholanthrene [PMID 20348232]; 4,4'-sulfonyldiphenol [PMID 28628672]; Arsenic [PMID 25304211]; CGP 52608 [PMID 28238834]; Resveratrol [PMID 23557933]; azoxystrobin [PMID 33512557]; benzo[a]pyrene diol epoxide I [PMID 20018196, 26238291]; bisphenol A [PMID 31601247]; bisphenol F [PMID 28628672]; cadmium atom [PMID 35301059]; copper(II) sulfate [PMID 19549813]; coumestrol [PMID 19167446]; dexamethasone [PMID 28628672]; dicrotophos [PMID 28302478]; fulvestrant [PMID 31601247]; indometacin [PMID 28628672]; picoxystrobin [PMID 33512557]; pyrimidifen [PMID 33512557]; torcetrapib [PMID 23228038]; urethane [PMID 28818685]; valproic acid [PMID 23179753].
ZNF587 is in a complex with AHR; RORA.